Text mining of the figure suggests these Homo sapiens genes: TLR3, TRAF2, TRAF1, TRAF3, TBK1, IRF3, IRF7, IL32

Caption: TLR3/TRIF mainly regulates IL-32-mediated pro-inflammatory cytokine and IFN-β secretion through activation of RIP-1 and TRAF family proteins. Corneal epithelium exposure to viral or microbial products, including double-stranded RNA (poly(I:C)), initiates TLR3 or RIG-I dependent signalling. In this study, both signalling pathways utilize RIP-1 and TRAF1-3, but not TRAF6. The TLR3/TRIF/RIP-1 pathway activates NF-κB, resulting in expression of IL-32-mediated pro-inflammatory cytokines. This pathway also activates transcription factors IRF-3 and IRF-7 to produce IFN-β through NF-κB activation. These observations extend our understanding of TLR/TRIF signalling by demonstrating the function of IL-32 secretion as a mediator of inflammation in corneal epithelial cells.
Paper: TLR3/TRIF signalling pathway regulates IL-32 and IFN-β secretion through activation of RIP-1 and TRAF in the human cornea. Ga Bin Park, et al. J Cell Mol Med. 2015 May;19(5):1042-1054. PMC4420606, Figure 8
Pathway figure: TLR3/TRIF mainly regulates IL-32-mediated pro-inflammatory cytokine and IFNB secretion through activation of RIP-1 and TRAF family proteins
